slco1f2 (ZFIN:ZDB-GENE-080305-3)
GO-CAM causal activity model. Organism: Danio rerio.

Annotated activities:
- slco1f2 acts causally upstream of or within microcystin transport [direct assay: PMID 26055554]